Pathway figure: PKM at the crossroads of glucose, glutamine and lactate metabolism
Paper: A metabolic vulnerability of small-cell lung cancer. Miyuki Nomura, et al. Oncotarget. 2018 Aug 17;9(64):32278-32279. PMC6122350, F1

Caption: PPP, pentose-phosphate pathway; PEP, phosphoenol-pyruvate; TCA, tricarboxylic acid cycle; αKG, α-ketoglutarate; Mal, malate.
